# References for The Putative MlbJ/Q Lantibiotic NAI-107 Immunity Protein (MLIP) Family (TC 9.A.12)

Pozzi, R., M. Coles, D. Linke, A. Kulik, M. Nega, W. Wohlleben, and E. Stegmann. (2015). Distinct mechanisms contribute to immunity in the lantibiotic NAI-107 producer strain Microbispora ATCC PTA-5024. Environ Microbiol. [Epub: Ahead of Print]